Reaction: 2 5'-deoxyadenosine + Protein-6-N-lipoyl-lysine + 2 L-methionine = 2 sulfur + 2 S-adenosyl-L-methionine + elemental sulfur + Protein-6-N-octanoyl-lysine
Not balanced or not checked.
Compounds:
- 5'-deoxyadenosine (MNXM1103313; chebi:17319), C10H13N5O3, charge 0, SMILES C[C@H]1O[C@@H](N2C=NC3=C2N=CN=C3N)[C@H](O)[C@@H]1O
- Protein-6-N-lipoyl-lysine (MNXM680841; seedM:cpd29545)
- L-methionine (MNXM738804; chebi:57844), C5H11NO2S, charge 0, SMILES CSCC[C@H]([NH3+])C(=O)[O-]
- sulfur (MNXM1107418; chebi:26833), S, charge 0, SMILES S
- S-adenosyl-L-methionine (MNXM1363767; chebi:59789), C15H23N6O5S, charge 1, SMILES C[S+](CC[C@H]([NH3+])C(=O)[O-])C[C@H]1O[C@@H](N2C=NC3=C2N=CN=C3N)[C@H](O)[C@@H]1O
- elemental sulfur (MNXM2820; chebi:33403)
- Protein-6-N-octanoyl-lysine (MNXM680842; seedM:cpd29546)

The same reaction in each source database:
- ModelSEED: 2 S-Adenosyl-L-methionine + 2 S + Elemental-Sulfur + Protein-6-N-octanoyl-lysine = 2 L-Methionine + 2 5'-Deoxyadenosine + Protein-6-N-lipoyl-lysine

Names: Lipoyl synthase; 2.8.1.8-RXN.c; lipoyl synthase
EC numbers: 2.8.1.8 (lipoyl synthase)
Source identifiers: ModelSEED rxn27532
MetaNetX MNXR178082
